A KEGG ortholog group

Reactions catalysed:
UDP-glucose + (20S)-Ginsenoside Rh2 <=> UDP + Ginsenoside Rg3 (R12385)
UDP-glucose + Ginsenoside F2 <=> UDP + Ginsenoside Rd (R12386)

Pathways:
Biosynthesis of various plant secondary metabolites (map00999)
Biosynthesis of secondary metabolites (map01110)

Functional classification:
KEGG Orthology (KO) > Brite Hierarchies > Protein families: metabolism > Glycosyltransferases
Enzymes > 2. Transferases > 2.4  Glycosyltransferases > 2.4.1  Hexosyltransferases > 2.4.1.365  this ortholog
Glycosyltransferases > Others > Hydrophobic molecule

The ortholog described above: protopanaxadiol-type ginsenoside-3-O-glucoside 2''-O-glucosyltransferase
KEGG ortholog K23522
Symbol: UGT94Q2
EC: 2.4.1.365

Cross-references:
CAZy: GT1

References:
Jung SC et al. Two ginseng UDP-glycosyltransferases synthesize ginsenoside Rg3 and Rd. Plant Cell Physiol 55:2177-88 (2014) PMID:25320211
